Regulon: CopR regulon
Organism: Lactobacillus plantarum WCFS1
Source: RegPrecise 3
Regulator type: Transcription factor
Regulation mode: repressor
Size: 2 genes in 2 operons
Method: comparative genomics reconstruction; positions are relative to the first gene's start codon
Biological process: Copper homeostasis
Effector: Copper ion, (Cu2+)
Regulator family: CopY
Regulator locus tag: lp_3365
Regulog: CopR - Lactobacillaceae

Regulated operons:
- copR. Site: ACGTTTACGGTTGTAAACTA at -52 (score 5.2). Genes: copR (lp_3365): Copper transport transcriptional regulator CopR, CopY family.
- copB. Sites: TCGTCTACAATTGTAAACTT at -69 (score 4.7); TAAATTACAGATGTAGACAA at -43 (score 5.9). Genes: copB (lp_3363): Copper-translocating P-type ATPase (EC 3.6.3.4).
